Regulon: SmtB regulon
Species: Desulfovibrio desulfuricans G20
Database: RegPrecise 3
Biological process: Heavy metal resistance
Regulator family: ArsR
Regulator locus tag: Dde_0747
Regulog: SmtB - Desulfovibrionales
Regulator type: Transcription factor
Regulation mode: repressor
Size: 1 genes in 1 operons
Method: comparative genomics reconstruction; positions are relative to the first gene's start codon

Regulated operons:
Operon Dde_0132
  Sites: CATATGAACGATTGCTCATATG at -61 (score 6.4); CATATGTATGTTTGTTCATAAA at -45 (score 5.7)
  Dde_0132: permease, putative
